MNXR141860: Nitrite:(acceptor) oxidoreductase

Reaction: nitrite (MNXM107) + Cytochrome c3 (MNXM731953) = Cytochrome c2 (MNXM731962) + nitrate (MNXM732398)
Not balanced or not checked.
Compounds:
- nitrite (MNXM107; chebi:16301), NO2, charge -1, SMILES O=N[O-]
- Cytochrome c3 (MNXM731953; seedM:cpd00109), C42H42FeN8O8S2*4, charge -1, SMILES [*]NC(=O)[C@H](CSC(C)C1=C(C)C2=N/C1=C\C1=C(C)C(CCC(=O)[O-])=C3/C=C4\N=C(/C=C5/C(C)=C(C(C)SC[C@H](NC([*])=O)C(=O)N[*])/C(=C/2)N5[Fe+]N13)C(C)=C4CCC(=O)[O-])NC([*])=O
- Cytochrome c2 (MNXM731962; seedM:cpd00110), C42H42FeN8O8S2*4, charge -2, SMILES [*]NC(=O)[C@H](CSC(C)C1=C(C)C2=N/C1=C\C1=C(C)C(CCC(=O)[O-])=C3/C=C4\N=C(/C=C5/C(C)=C(C(C)SC[C@H](NC([*])=O)C(=O)N[*])/C(=C/2)N5[Fe]N13)C(C)=C4CCC(=O)[O-])NC([*])=O
- nitrate (MNXM732398; chebi:17632), NO3, charge -1, SMILES O=[N+]([O-])[O-]
EC numbers: 1.7.99.4 (Transferred entry: 1.7.1.1, 1.7.1.2, 1.7.1.3, 1.7.5.1, 1.7.7.2 and 1.9.6.1)

The same reaction in each source database:
- ModelSEED rxn00820 (Nitrite:(acceptor) oxidoreductase): Nitrite + Cytochrome c3+ = Cytochrome c2+ + Nitrate
